Organism: Homo sapiens

Steps in order:

1. ALOX15 dehydrogenates 17(R)-Hp-DHA to 17R(16)-epoxy-DHA
Inputs: 17(R)-Hp-DHA + NADP+
Outputs: NADPH + 17R(16)-epoxy-DHA
Location: cytosol
Catalysed by: ALOX15, arachidonate 15-lipoxygenase activity (EC 1.13.11.33)
The hydroperoxide intermediate of docosahexaenoic acid (17(R)-Hp-DHA) undergoes a second hydrogen abstraction by 15-lipoxygenase (ALOX15) to form the intermediate epoxide 17R(16)-epoxy-DHA (Serhan et al. 2011).
Where:
  17(R)-Hp-DHA = (4Z,7Z,10Z,13Z,15E,17R,19Z)-17-hydroperoxydocosahexaenoic acid
  17R(16)-epoxy-DHA = 17R,(16)-epoxy-(4Z,7Z,10Z,13Z,19Z)-docosahexa-4,7,10,13,15,19-enoate
PMID: 21867913
Follows, from another pathway: Ac-PTGS2 dimer oxidises DHA to 17(R)-Hp-DHA
Followed by: step 2

2. LTA4H:Zn2+ hydrolyses 17R(16)-epoxy-DHA to AT-(N)PD1
Inputs: 17R(16)-epoxy-DHA + H2O
Outputs: AT-(N)PD1
Location: cytosol
Catalysed by: LTA4H:Zn2+, epoxide hydrolase activity (EC 3.3.2.10)
Leukotriene A4 hydrolase (LTA4H) is a monomeric, soluble enzyme that uses a Zn2+ cofactor to catalyse the hydrolysis of the allylic epoxide leukotriene A4 (LTA4) (McGee & Fitzpatrick 1985). LTA4H may also be able to catalyse the hydrolysis of 17R(6)-epoxy-docosahexaenoic acid (17R(16)-epoxy-DHA) to 10(R),17(R)-dihydroxydocosa-4Z,7Z,11E,13E,15Z,19Z-hexaenoic acid (aspirin-triggered (neuro)protectin D1, AT-(N)PD1) (Serhan et al. 2011). In human cells, AT-(N)PD1 decreased PMN migration as well as enhancing efferocytosis of apoptotic human PMN by macrophages, indicating AT-(N)PD1 as a potent anti-inflammatory proresolving molecule (Serhan et al. 2011).
Where:
  AT-(N)PD1 = aspirin-triggered protectin D1(1-)
  LTA4H:Zn2+ = complex of LTA4H, Zn2+
PMID: 21867913, 2995393
Followed by: step 5

3. ALOX15 oxidises 17(S)-Hp-DHA to PDX
Inputs: 17(S)-Hp-DHA + O2
Outputs: PDX
Location: cytosol
Catalysed by: ALOX15, arachidonate 15-lipoxygenase activity (EC 1.13.11.33)
15-lipoxygenase (ALOX15) can mediate a second lipoxygenation reaction where 17(S)-Hp-DHA is oxidised to the production of the protectin D1 (PD1) isomer PDX (Hong et al. 2003, Serhan et al. 2006, Chen et al. 2009). The chemical structure of PDX is 10(S),17(S)-dihydroxy-docosahexa-4Z,7Z,11E,13Z,15E,19Z-enoic acid. It differs from PD1, having E,Z,E geometry (PDX) instead of E,E,Z (PD1) and S configuration at carbon 10 instead of R (Chen et al. 2009). PDX is not a major product of leukocytes and has low potency compared to PD1 as a regulator of polymorphonuclear leukocyte (PMN) infiltration (Serhan et al. 2006).
Where:
  17(S)-Hp-DHA = (4Z,7Z,10Z,13Z,15E,17S,19Z)-17-hydroperoxydocosahexaenoate
  PDX = (4Z,7Z,10S,11E,13Z,15E,17S,19Z)-10,17-dihydroxydocosahexaenoic acid
PMID: 16424216, 19818771, 12590139
Follows, from another pathway: ALOX15 oxidises DHA to 17(S)-Hp-DHA
Followed by: step 5

4. LTA4H:Zn2+ hydrolyses 16S,17S-epoxy-DHA to (N)PD1
Inputs: 16S,17S-epoxy-DHA + H2O
Outputs: (N)PD1
Location: cytosol
Catalysed by: LTA4H:Zn2+, epoxide hydrolase activity (EC 3.3.2.10)
Leukotriene A4 hydrolase (LTA4H) is a monomeric, soluble enzyme that uses a Zn2+ cofactor to catalyse the hydrolysis of the allylic epoxide leukotriene A4 (LTA4) (McGee & Fitzpatrick 1985). When produced in neural tissue, where it affords potent tissue protective actions, this docsanoid is called neuroprotectin D1 (NPD1).
Where:
  16S,17S-epoxy-DHA = (16S,17S)-epoxy-(4Z,7Z,10Z,12E,14E,19Z)-docosahexaenoate
  (N)PD1 = protectin D1(1-)
PMID: 16424216, 12590139, 2995393
Follows, from another pathway: ALOX15 dehydrogenates 17(S)-Hp-DHA to 16S,17S-epoxy-DHA
Followed by: step 5, step 6

5. Protectins translocate from cytosol to extracellular region
Inputs: Protectins [cytosol]
Outputs: Protectins [extracellular region]
To produce their pro-resolving effects, protectins PDX, (N)PD1, AT-(N)PD1 and 22-OH-(N)PD1 are released into the exudate of local inflammation sites (Serhan et al. 2014, 2015). The mechanism of translocation is unknown.
Where:
  Protectins = any of (N)PD1, AT-(N)PD1, PDX, 22-OH-(N)PD1
  22-OH-(N)PD1 = 22-hydroxyprotectin D1(1-)
PMID: 25139562, 25359497

6. CYP1, CYP2 hydroxylate (N)PD1 to 22-OH-(N)PD1
Inputs: NADPH + O2 + (N)PD1 + H+
Outputs: H2O + 22-OH-(N)PD1 + NADP+
Location: cytosol
Catalysed by: CYP1A1, CYP1A2 [endoplasmic reticulum membrane], monooxygenase activity
Protectin D1, identified as (N)PD1 (N signifies neuroprotectin when produced in neural tissues), is a natural product derived from docosahexaenoic acid (DHA) through the actions of 15 lipoxygenase followed by enzymatic hydrolysis by an unidentified hydrolase. (N)PD1 is one of the specialized proresolving mediators (SPMs) that show potent anti inflammatory and pro resolving actions (Molfino et al. 2017, Balas & Durand 2016). (N)PD1 has been the subject of many pharmacological studies for the development of potential new anti inflammatory drugs. The 22 hydroxylated metabolite of (N)PD1 (here signified as 22 OH (N)PD1) has been shown to exhibit potent pro resolving actions by inhibiting PMN chemotaxis in vivo with mice and in vitro with human cells and decreases pro inflammatory mediator levels in inflammatory exudates. These observations were comparable to those of its precursor (N)PD1 (Tungen et al. 2014). 22 OH (N)PD1 is most likely formed by the action of CYP1 monooxygenases, just like for some other SPMs (Divanovic et al. 2013).
Where:
  CYP1A1, CYP1A2 = any of CYP1A1, CYP1A2
PMID: 26545300, 28694914, 23956430, 25247845

Genes (4): ALOX15, CYP1A1, CYP1A2, LTA4H

Name of the pathway: Biosynthesis of protectins
Reactome R-HSA-9018681; GO: long-chain fatty acid biosynthetic process (GO:0042759)

Part of: Biosynthesis of DHA-derived SPMs

Docosahexaenoic acid (DHA), a major ω-3 polyunsaturated fatty acid (PUFA) found in fish oil is the source of protectins (PDs), one of the specialized proresolving mediators (SPMs) that show potent anti-inflammatory and pro-resolving actions (Molfino et al. 2017, Balas & Durand 2016). The switch from synthesis of pro-inflammatory eicosanoids, such as the prostaglandins and the thromboxanes, to the pro-resolving lipoxins, resolvins and protectins, occurs via induction of the 15-lipoxygenase enzyme.
Protectin, identified as (N)PD1 (N signifies neuroprotectin when produced in neural tissues) is derived from DHA through the actions of 15-lipoxygenase then enzymatic hydrolysis. Aspirin can also trigger the formation of epimeric protectin (AT-PD1) (Serhan et al. 2015). An additional protectin (DX) is formed through the sequential actions of two lipoxygenase reactions. The biosynthesis of these protectins is described here (Balas & Durand 2016, Balas et al. 2014, Serhan et al. 2014, Serhan et al. 2015).
PMID: 25139562, 24262603, 26545300, 28694914, 25359497